8-(4-chlorophenylthio)guanosine 3',5'-cyclic monophosphorothioate
Homo sapiens, Comparative Toxicogenomics Database, MeSH C090860

Interactions in context:
- 8-(4-chlorophenylthio)guanosine 3',5'-cyclic monophosphorothioate inhibits the reaction [sulindac sulfone results in increased phosphorylation of ALOX15 protein] (PMID 16166323)
- 8-(4-chlorophenylthio)guanosine 3',5'-cyclic monophosphorothioate inhibits the reaction [(5-fluoro-2-methyl-1-(4-pyridyl)methylene-3-(N-benzyl)-indene)-acetamide hydrochloride results in increased activity of MAPK8 protein] (PMID 11051267)
- 8-(4-chlorophenylthio)guanosine 3',5'-cyclic monophosphorothioate results in increased activity of [SCNN1A binds to SCNN1B binds to SCNN1G binds to SCNN1D] (PMID 19359370)
